HHV1-US3 inhibition of host IRF3 (Human-Herpesvirus)
Organism: Homo sapiens, Human alphaherpesvirus 1 strain 17
Type: Gene Ontology causal activity model

Steps, upstream to downstream:
1. protein serine/threonine kinase activity, enabled by US3 [direct assay: PMID 24049179]
   input: IRF3 [PMID 24049179]
   occurs in: host cell cytoplasm [PMID 24807716]
   part of: negative regulation of protein import into nucleus (part of symbiont-mediated suppression of host cytoplasmic pattern recognition receptor signaling pathway) [PMID 24049179]
   removes input for (-) step 3 (IPO5 nuclear import signal receptor activity) [direct assay: PMID 24049179]

2. protein serine/threonine kinase activity, enabled by TBK1 [direct assay: PMID 29441066]
   input: IRF3 [PMID 29441066]
   occurs in: cytoplasm [PMID 29251827]
   part of: cytoplasmic pattern recognition receptor signaling pathway [PMID 29441066]
   provides input for step 3 (IPO5 nuclear import signal receptor activity) [direct assay: PMID 29441066]

3. nuclear import signal receptor activity, enabled by IPO5 [direct assay: PMID 31340999]
   occurs in: nuclear membrane [PMID 31340999]
   part of: protein import into nucleus (part of cytoplasmic pattern recognition receptor signaling pathway) [PMID 31340999]
   directly positively regulates (+) step 4 (IRF3 DNA-binding transcription factor activity) [direct assay: PMID 31340999]

4. DNA-binding transcription factor activity, enabled by IRF3 [curator inference: PMID 8524823]
   occurs in: chromatin [PMID 8524823]
   part of: cytoplasmic pattern recognition receptor signaling pathway [PMID 8524823]

Gene products: IPO5, IRF3, TBK1, US3